Biotransformation rule bt0231: 2-Hydroxy-2,4-diene derivative -> 2-Oxo-3-ene derivative (EAWAG-BBD)

Aerobic Likelihood: Likely
EAWAG-BBD Reaction(s):
- trans,cis-5-Carboxymethyl-2-hydroxymuconate (O\C(=C\C=C(\CC([O-])=O)C([O-])=O)C([O-])=O) => cis-5-Carboxymethyl-2-oxohex-3-ene-1,6-dioate ([O-]C(=O)CC(\C=C/C(=O)C([O-])=O)C([O-])=O); catalysed by 5-carboxymethyl-2-hydroxymuconate isomerase (EC 5.3.3.10); reference: Garrido-Peritierra A, Cooper RA. Eur J Biochem (1981) 117(3): 581-4.
Similarities:
bt0044: Enol --> Keto
Enzymes whose known reactions match this rule in silico (enviLink): 2-hydroxymuconate tautomerase (EC 5.3.2.6); 5-carboxymethyl-2-hydroxymuconate Delta-isomerase (EC 5.3.3.10).